Reaction: H2O + Leu-Tyr <-> L-Leucine + L-Tyrosine (SABIO-RK)

Hordeum vulgare: leucyl aminopeptidase (EC 3.4.11.1). Source: Purification and partial characterization of barley leucine aminopeptidase (PMID 16659173).
  - H2O + Leu-Tyr => L-Tyrosine + L-Leucine; activated by Mg2+; pH 9.2, 30 °C; concentration(Leu-Tyr) 0.005 M, concentration(Mg2+) 0.002 M, specific enz. activity 0.001733 mol s^-1 g^-1, Km(Leu-Tyr) 0.00016 M